References for The Type III Secretion System Plant Host Cell Membrane Pore-forming HrpF (HrpF) Family (TC 1.C.65)

Büttner, D., D. Nennstiel, B. Klüsener, and U. Bonas. (2002). Functional analysis of HrpF, a putative type III translocon protein from Xanthomonas campestris pv. vesicatoria. J. Bacteriol. 184: 2389-2398.
Meyer, D., S. Cunnac, M. Guéneron, C. Declercq, F. Van Gijsegem, E. Lauber, C. Boucher, and M. Arlat. (2006). PopF1 and PopF2, two proteins secreted by the type III protein secretion system of Ralstonia solanacearum, are translocators belonging to the HrpF/NopX family. J. Bacteriol. 188: 4903-4917.
Petnicki-Ocwieja, T., K. van Dijk, and J.R. Alfano. (2005). The hrpK operon of Pseudomonas syringae pv. tomato DC3000 encodes two proteins secreted by the Type III (Hrp) protein secretion system: HopB1 and HrpK, a putative Type III translocator. J. Bacteriol. 187: 649-663.